Reaction: (6E)-8-hydroxygeraniol + NADP(+) + H2O = H(+) + O2 + NADPH + (2E)-geraniol
Mass and charge balanced.
Compounds:
- (6E)-8-hydroxygeraniol (MNXM1107746; chebi:64235), C10H18O2, charge 0, SMILES C/C(=C\CC/C(C)=C/CO)CO
- NADP(+) (MNXM5; chebi:58349), C21H25N7O17P3, charge -3, SMILES NC(=O)C1=CC=C[N+]([C@@H]2O[C@H](COP(=O)([O-])OP(=O)([O-])OC[C@H]3O[C@@H](N4C=NC5=C4N=CN=C5N)[C@H](OP(=O)([O-])[O-])[C@@H]3O)[C@@H](O)[C@H]2O)=C1
- H2O (WATER; mnx:WATER), H2O, charge 0, SMILES [H]O[H]
- H(+) (MNXM1; mnx:PROTON), H, charge 1, SMILES [H+]
- O2 (MNXM735438; chebi:15379), O2, charge 0, SMILES O=O
- NADPH (MNXM738702; chebi:57783), C21H26N7O17P3, charge -4, SMILES NC(=O)C1=CN([C@@H]2O[C@H](COP(=O)([O-])OP(=O)([O-])OC[C@H]3O[C@@H](N4C=NC5=C4N=CN=C5N)[C@H](OP(=O)([O-])[O-])[C@@H]3O)[C@@H](O)[C@H]2O)C=CC1
- (2E)-geraniol (MNXM740315; chebi:17447), C10H18O, charge 0, SMILES CC(C)=CCC/C(C)=C/CO

The same reaction in each source database:
- ModelSEED: NADPH + O2 + H+ + Geraniol = H2O + NADP + 8-Hydroxygeraniol

Names: geraniol 8-hydroxylase; RXN-8197.c
EC numbers: 1.14.13.152 (Transferred entry: 1.14.14.83)
Source identifiers: ModelSEED rxn24680
MetaNetX MNXR177113
